Serine/threonine-protein kinase ICK (gene ICK, UniProt Q9UPZ9, HMDBP01195, locus 6p12.1); also called Intestinal cell kinase, LCK2, Laryngeal cancer kinase 2, MAK-related kinase, MRK, hICK

Organism: Homo sapiens
EC: 2.7.11.1
Location: Nucleus; Cytoplasm; cytosol
General function: Involved in protein kinase activity
Specific function: May play a key role in the development of multiple organ systems and particularly in cardiac development
Domains: Pkinase (PF00069)

Associated metabolites:
Magnesium; Adenosine triphosphate; ADP

Gene Ontology:
Function: purine nucleoside binding; protein serine/threonine kinase activity; protein kinase activity; binding; catalytic activity; transferase activity, transferring phosphorus-containing groups; nucleoside binding; adenyl nucleotide binding; adenyl ribonucleotide binding; atp binding; kinase activity; transferase activity
Process: metabolic process; phosphate metabolic process; phosphorylation; phosphorus metabolic process; protein amino acid phosphorylation; cellular metabolic process

References:
PMID 14574404, PMID 15489334, PMID 19369195, PMID 18083107, PMID 17344846, PMID 10231032, PMID 10699974, PMID 12103360, PMID 19185282, PMID 12477932